Text mining of the figure suggests these Homo sapiens genes: AHCY, DNMT1, MTHFR, CACNA1E

Caption: Effect of methyl-deficiency on biological methylation pathway. S-AdoMet: S-adenosylmethionine; S-AdoHcy: S-adensylhomocysteine; DNMT: DNA methyltransferase; SAHH: S-adenosylhomocysteine hydrolase; MS: Methionine synthase; THF: Tetrahydrofolate; MTHFR: Methylenetetrahydrofolate reductase.
Paper: Current trends in the development and application of molecular technologies for cancer epigenetics. Hyeran Jang, et al. World J Gastroenterol. 2013 Feb 21;19(7):1030-1039. PMC3581990, Figure 1
Pathway figure: Effect of methyl-deficiency on biological methylation pathway
